MCM3 (SGD:S000000758)
GO-CAM causal activity model. Organism: Saccharomyces cerevisiae S288C.

Annotated activities:
- MCM3 has DNA replication origin binding [direct assay: PMID 16824194]
- MCM3 has MCM complex binding [direct assay: PMID 26912723]
- MCM3 has chromatin binding [direct assay: PMID 9554851]
- MCM3 acts in DNA strand elongation involved in DNA replication [mutant phenotype: PMID 10834843]
- MCM3 acts in pre-replicative complex assembly involved in nuclear cell cycle DNA replication [direct assay: PMID 16824194]
- MCM3 acts in silent mating-type cassette heterochromatin formation [mutant phenotype: PMID 19064704]
- MCM3 acts in DNA replication initiation [mutant phenotype: PMID 12060653]
- MCM3 acts in double-strand break repair via break-induced replication [mutant phenotype: PMID 20516198]
- MCM3 acts in subtelomeric heterochromatin formation [mutant phenotype: PMID 19064704]
- MCM3 acts in mitotic DNA replication initiation [mutant phenotype: PMID 8224843]
Other statements:
- MCM3 (contributes to ATP hydrolysis activity) [mutant phenotype: PMID 12480933]
- MCM3 (contributes to single-stranded DNA helicase activity) [direct assay: PMID 18657510]
- MCM3 (located in cytoplasm) [direct assay: PMID 10704410]
- MCM3 (located in nucleus) [direct assay: PMID 8224843]
- MCM3 (part of CMG complex) [direct assay: PMID 26524492]
- MCM3 (part of DNA replication preinitiation complex) [physical interaction: PMID 9554851]
- MCM3 (part of MCM complex) [direct assay: PMID 12480933]
- MCM3 (part of nuclear pre-replicative complex) [direct assay: PMID 16824194]